Candidate Homo sapiens genes, from OCR of the figure and alias matching: TLR4, MYD88, PAG1, ARNT

Caption: (a) LPS can stimulate immune cell responses through recognition by surface receptors (left) or binding to the cytoplasmic inflammasome (right). TLR4/MD2 receptors on the surface of mammalian immune cells recognize lipid A and can activate two signaling pathways. The myeloid differentiation primary response protein 88 (MYD88)-dependent pathway upregulates proinflammatory cytokines that lead to inflammation and bacterial clearance. Alternatively, signaling through TIR domain-containing adaptor inducing IFNβ (TRIF), known as the MYD88-independent pathway, produces interferon (IFN) inducible cytokines that result in less inflammation, but are critical for adjuvanticity. Modifications of the phosphates and acyl chains of lipid A affect how well LPS is recognized by the TLR4/MD2 receptor and which signaling pathway is induced. Inflammasome recognition is mediates by caspases and lead to an inflammatory cell death pathway called pyroptosis. Modifications to acyl chains of LPS reduce stimulation of murine inflammasome response but does not affect stimulation of human cell-lines inflammasomes. (b) Cationic antimicrobial peptides (AMPs) produced by host immune cells or used as antibiotics (such as Polymyxin B and Colistin) to treat infectious bacteria act by first forming charge-charge interactions with the highly negatively-charged OM. AMPs then perforate the OM followed by the IM, leading to lysis of bacterial cells. LPS modification that reduce the negative charge or alter the acyl chains of lipid A provide resistance against AMPs by charge repulsion or decreasing the fluidity of the OM. (c) Gram-negative bacteria release vesicles that bud from the OM called outer membrane vesicle (OMVs). When the LPS in the OM and OMVs released are compared, certain chemical forms of LPS are enriched, equally distributed, or excluded (colored gold, grey, and green respectively) in OMVs. Some cargo proteins (orange) associated with OMVs such as heat-labile enterotoxin in enterotoxigenic E. coli, are recruited through specific interactions with LPS. Allowing the selective recruiting and secretion of certain proteins in OMVs. (d) Certain chemical forms of LPS, such as penta-acylated LPS produced by PagL activity, increase the size and number of OMVs released by bacteria, indicating that LPS modification can stimulate OMV formation.
Paper: Pushing the envelope: LPS modifications and their consequences. Brent W. Simpson, et al. Nat Rev Microbiol. ;17(7):403-416. PMC6913091, F3
Pathway figure: Pushing the envelope: LPS modifications and their consequences
